Pathway figure: Macrophages undergo coordinated metabolic and epigenetic reprogramming
Paper: Trained immunity: novel perspectives in diabetes and associated complications. Yukun Liu, et al. Front Immunol. 2025;16(NA). PMC12310616, F2
Automatic matches of the figure's words to Homo sapiens gene names (unchecked): TLR4, MTOR, RUNX1
Automatic matches of the figure's words to Mus musculus gene names (unchecked): Il1, Mtor, Hif1a, Runx1

Caption: Macrophages undergo coordinated metabolic and epigenetic reprogramming. In macrophages, pro-inflammatory stimuli such as high glucose levels or lipopolysaccharide (LPS) enhance aerobic glycolysis and remodel the tricarboxylic acid (TCA) cycle, leading to altered levels of intermediate metabolites, such as increased reactive oxygen species (ROS), succinate, and acetyl-CoA. Enhanced glutaminolysis.These metabolic alterations directly modulate the activity of epigenetic-related enzymes, thereby influencing cellular function. β-glucan activates the AKT/mTOR/HIF-1α pathway through dectin-1 signaling, promoting aerobic glycolysis and subsequently mediating trained immunity. Additionally, RUNX1 binds to the NF-κB subunit p50, acting as a transcriptional co-activator to synergistically enhance TLR-4-induced production of IL-6 and IL-1β. Following metabolic reprogramming and epigenetic modifications, macrophages exhibit a greater tendency to polarize toward the M1 (pro-inflammatory) phenotype. GLUT1, glucose transporter 1; TLR4, toll-like receptor 4; AKT, protein kinase B; mTOR, mechanistic target of rapamycin; NF-κB, nuclear factor κB; p50, nuclear factor kappa-light-chain-enhancer of activated B cells subunit 1; DNMTs, DNA methyltransferases; HDMs, histone demethylases; HATs, histone acetyltransferases; α-KG, indicates α-ketoglutarate; RUNX1, Runt-related transcription factor 1; H3K4me3, histone H3 Lysine 4 trimethylation; HIF-1α, hypoxia inducible factor-1α; H3K27ac, histone H3 lysine 27 acetylation; TNF-α, tumor necrosis factor-α; IL-1β, interleukin-1β; IL-6, interleukin-6; IL-8, interleukin-8
